# rituximab
Type: antibody
Organism: Homo sapiens
Identifier: DB00073

Targets:
rituximab (antibody) down-regulates the activity of MS4A1 by binding. PMID 20350663